A KEGG ortholog group

This ortholog is protein boule-like.
KEGG ortholog K24979
Symbol: BOLL

[Genes in model organisms]
Homo sapiens (human): BOLL
Drosophila melanogaster (fruit fly): bol
Rattus norvegicus (rat): Boll
